mitochondrial translation (Dmel)
Organism: Drosophila melanogaster
Type: Gene Ontology causal activity model
General: CG6094 (ICT1) was removed from the model as a codon-nonspecific release factor as this was found to be incorrect. Krüger et al. (Nat Commun 2023) found that upon the loss of mtRF1, mitoribosomes accumulate specifically at AGA and AGG codons. With a reconstituted mitochondrial translation system, they showed the specific peptide release activity of mtRF1 at the AGA and AGG codons. Nadler et al. (2022) reached a similar conclusion for COX1 and showed that losing mtRF1 triggers mtRQC. Normal termination on COX1 and ND6 is therefore codon-specific, by mtRF1. ICT1 and mtRF-R step in when that fails, which is rescue again. Thus mtRF1is modeled as a release factor, as it can work in both conditions. https://pmc.ncbi.nlm.nih.gov/articles/PMC9810596/
mEFTu2 is the testis-specific paralog of mEFTu1. mEFTu2 is deliberately excluded; the model represents ubiquitous mitochondrial translation. Add waw "Promotes mitochondrial protein synthesis. May act as a fidelity factor of the translation reaction, by catalyzing a one-codon backward translocation of tRNAs on improperly translocated ribosomes. Binds to mitochondrial ribosomes in a GTP-dependent manner. (UniProt, Q9VRH6)"
Gene products: CG12848, CG14817, CG1750, CG4882, CG4957, CG6094, CRIF, Exd2, HemK1, Lrpprc2, MTPAP, MetRS-m, OXA1L, Ptcd3, SLIRP2, bonsai, mEFG1, mEFTs, mEFTu1, mIF2, mIF3, mRF1, mRRF1, mRRF2, mRpL1, mRpL10, mRpL11, mRpL12, mRpL13, mRpL14, mRpL15, mRpL16, mRpL17, mRpL18, mRpL19, mRpL2, mRpL20, mRpL21, mRpL22, mRpL23, mRpL24, mRpL27, mRpL28, mRpL3, mRpL30, mRpL32, mRpL33, mRpL34, mRpL35, mRpL36, mRpL37, mRpL38, mRpL39, mRpL4, mRpL40, mRpL41, mRpL42, mRpL43, mRpL44, mRpL45, mRpL46, mRpL47, mRpL48, mRpL49, mRpL50, mRpL51, mRpL52, mRpL53, mRpL54, mRpL55, mRpL9, mRpS10, mRpS11, mRpS14, mRpS16, mRpS17, mRpS18A, mRpS18B, mRpS18C, mRpS2, mRpS21, mRpS22, mRpS23, mRpS24, mRpS25, mRpS26, mRpS28, mRpS29, mRpS30, mRpS31, mRpS33, mRpS34, mRpS35, mRpS5, mRpS6, mRpS7, mRpS9, mt:lrRNA, mt:srRNA, mt:tRNA:Met-CAT, tko, waw

Steps, upstream to downstream:
1. guanyl-nucleotide exchange factor activity, enabled by mEFTs [author statement without traceable support: PMID 27494710]
   input: mEFTu1
   occurs in: mitochondrial matrix [GO_REF:0000111]
   part of: mitochondrial translational elongation [GO_REF:0000033]
   directly positively regulates (+) step 21 (mEFTu1 translation elongation factor activity) [curator inference: GO_REF:0000111]

2. methionine-tRNA ligase activity, enabled by MetRS-m [sequence similarity: GO_REF:0000024]
   input: mt:tRNA:Met-CAT
   occurs in: mitochondrial matrix [GO_REF:0000024]
   part of: tRNA aminoacylation for protein translation [GO_REF:0000002]
   provides input for step 3 (CG1750 methionyl-tRNA formyltransferase activity) [sequence similarity: GO_REF:0000024]

3. methionyl-tRNA formyltransferase activity, enabled by CG1750 [sequence similarity: GO_REF:0000024]
   occurs in: mitochondrial matrix [GO_REF:0000111]
   part of: conversion of methionyl-tRNA to N-formyl-methionyl-tRNA (part of mitochondrial translational initiation) [GO_REF:0000024]
   provides input for step 11 (mIF2 translation initiation factor activity) [sequence similarity: GO_REF:0000024]

4. peptide chain release factor N(5)-glutamine methyltransferase activity, enabled by HemK1 [sequence similarity: GO_REF:0000024]
   input: mRF1 [GO_REF:0000024]
   occurs in: mitochondrial matrix [GO_REF:0000050]
   part of: positive regulation of mitochondrial translation [GO_REF:0000111]
   directly positively regulates (+) step 18 (mRF1 translation release factor activity) [sequence similarity: GO_REF:0000024]

5. mRNA binding, enabled by Lrpprc2 [author statement supported by traceable reference: PMID 25428350]
   occurs in: mitochondrial matrix [PMID 25428350]
   part of: regulation of mitochondrial translation [PMID 25428350]
   is causally upstream of, positive effect (+) step 10 (mIF3 ribosomal small subunit binding) [author statement without traceable support: PMID 25428350]; step 14 (mitochondrial large ribosomal subunit mitochondrial small ribosomal subunit binding) [no data found: GO_REF:0000015]

6. 3'-5'-RNA exonuclease activity, enabled by Exd2 [direct assay: PMID 29335528]
   occurs in: mitochondrial matrix [PMID 29335528]
   part of: positive regulation of mitochondrial translation [PMID 29335528]
   is causally upstream of, positive effect (+) step 10 (mIF3 ribosomal small subunit binding) [author statement supported by traceable reference: PMID 29335528]

7. GTPase activity, enabled by waw [sequence similarity: GO_REF:0000024]
   occurs in: mitochondrial matrix [GO_REF:0000024]
   part of: positive regulation of mitochondrial translation [GO_REF:0000024]
   indirectly positively regulates (+) step 17 (mEFG1 translation elongation factor activity) [sequence similarity: GO_REF:0000024]

8. mitochondrial ribosome binding, enabled by CG4957 [sequence similarity: GO_REF:0000024]
   occurs in: mitochondrial matrix [GO_REF:0000111]
   part of: positive regulation of mitochondrial translational elongation [GO_REF:0000024]
   directly positively regulates (+) step 21 (mEFTu1 translation elongation factor activity) [sequence similarity: GO_REF:0000024]

9. RNA binding, enabled by SLIRP2 [evidence: GO_REF:0000002]
   occurs in: mitochondrial matrix [PMID 25428350]
   part of: regulation of mitochondrial translation [PMID 25428350]
   is causally upstream of, positive effect (+) step 10 (mIF3 ribosomal small subunit binding) [evidence: PMID 25428350]

10. ribosomal small subunit binding, enabled by mIF3 [sequence similarity: GO_REF:0000024]
   input: mitochondrial small ribosomal subunit [PMID 27494710]
   occurs in: mitochondrial matrix [GO_REF:0000111]
   part of: mitochondrial translational initiation [GO_REF:0000033]
   is constitutively upstream of step 11 (mIF2 translation initiation factor activity) [sequence similarity: GO_REF:0000024]

11. translation initiation factor activity, enabled by mIF2 [sequence similarity: GO_REF:0000024]
   occurs in: mitochondrial matrix [GO_REF:0000111]
   part of: mitochondrial translational initiation [GO_REF:0000033]
   is constitutively upstream of step 13 (mitochondrial small ribosomal subunit mRNA binding) [sequence similarity: GO_REF:0000024]; step 14 (mitochondrial large ribosomal subunit mitochondrial small ribosomal subunit binding) [biological aspect of ancestor: GO_REF:0000033]

12. poly(A) RNA polymerase activity, enabled by MTPAP [mutant phenotype: PMID 27176048]
   occurs in: mitochondrial matrix [PMID 27176048]
   part of: mitochondrial mRNA polyadenylation (part of mitochondrial mRNA 3'-end processing) [PMID 27176048]
   provides input for step 13 (mitochondrial small ribosomal subunit mRNA binding) [mutant phenotype: PMID 27176048]

13. mRNA binding, enabled by mitochondrial small ribosomal subunit (made of CG12848, CG4882, Ptcd3, bonsai, mRpS10, mRpS11, mRpS14, mRpS16, mRpS17, mRpS18B, mRpS18C, mRpS2, mRpS21, mRpS22, mRpS23, mRpS24, mRpS25, mRpS26, mRpS28, mRpS29, mRpS31, mRpS33, mRpS34, mRpS35, mRpS5, mRpS6, mRpS7, mRpS9, mt:srRNA, tko)
   occurs in: mitochondrial matrix
   part of: mitochondrial translation
   provides input for step 14 (mitochondrial large ribosomal subunit mitochondrial small ribosomal subunit binding) [author statement supported by traceable reference: PMID 27494710]

14. mitochondrial small ribosomal subunit binding, enabled by mitochondrial large ribosomal subunit (made of CG14817, CG6094, CRIF, mRpL1, mRpL10, mRpL11, mRpL12, mRpL13, mRpL14, mRpL15, mRpL16, mRpL17, mRpL18, mRpL19, mRpL2, mRpL20, mRpL21, mRpL22, mRpL23, mRpL24, mRpL27, mRpL28, mRpL3, mRpL30, mRpL32, mRpL33, mRpL34, mRpL35, mRpL36, mRpL37, mRpL38, mRpL39, mRpL4, mRpL40, mRpL41, mRpL42, mRpL43, mRpL44, mRpL45, mRpL46, mRpL47, mRpL48, mRpL49, mRpL50, mRpL51, mRpL52, mRpL53, mRpL54, mRpL55, mRpL9, mRpS18A, mRpS30, mt:lrRNA)
   occurs in: mitochondrial matrix
   part of: mitochondrial translation
   directly positively regulates (+) step 15 (mIF2 GTPase activity) [author statement without traceable support: PMID 33878294]

15. GTPase activity, enabled by mIF2 [sequence similarity: GO_REF:0000024]
   occurs in: mitochondrial matrix [GO_REF:0000111]
   part of: mitochondrial translational initiation [GO_REF:0000033]
   directly positively regulates (+) step 16 (mitochondrial translation initiation complex activity) [sequence similarity: GO_REF:0000024]

16. activity of mitochondrial translation initiation complex [no data found: GO_REF:0000015]
   occurs in: mitochondrial matrix
   part of: mitochondrial translational initiation
   provides input for step 21 (mEFTu1 translation elongation factor activity) [author statement supported by traceable reference: PMID 27494710]

17. translation elongation factor activity, enabled by mEFG1 [biological aspect of ancestor: GO_REF:0000033]
   occurs in: mitochondrial matrix [GO_REF:0000111]
   part of: mitochondrial translational elongation [GO_REF:0000033]
   directly positively regulates (+) step 21 (mEFTu1 translation elongation factor activity) [biological aspect of ancestor: GO_REF:0000033]; step 18 (mRF1 translation release factor activity) [biological aspect of ancestor: GO_REF:0000033]

18. translation release factor activity, enabled by mRF1 [sequence similarity: GO_REF:0000024]
   occurs in: mitochondrial matrix [GO_REF:0000111]
   part of: mitochondrial translational termination [GO_REF:0000024]
   directly positively regulates (+) step 19 (mRRF1 ribosomal large subunit binding) [sequence similarity: GO_REF:0000024]

19. ribosomal large subunit binding, enabled by mRRF1 [biological aspect of ancestor: GO_REF:0000033]
   occurs in: mitochondrial matrix [GO_REF:0000111]
   part of: ribosome disassembly [GO_REF:0000024]
   directly positively regulates (+) step 20 (mRRF2 GTPase activity) [biological aspect of ancestor: GO_REF:0000033]

20. GTPase activity, enabled by mRRF2 [evidence: GO_REF:0000002]
   occurs in: mitochondrial matrix [GO_REF:0000111]
   part of: ribosome disassembly [GO_REF:0000033]

21. translation elongation factor activity, enabled by mEFTu1 [biological aspect of ancestor: GO_REF:0000033]
   occurs in: mitochondrial matrix [GO_REF:0000111]
   part of: mitochondrial translational elongation [GO_REF:0000033]
   is constitutively upstream of step 22 (mt:lrRNA peptidyltransferase activity) [biological aspect of ancestor: GO_REF:0000033]

22. peptidyltransferase activity, enabled by mt:lrRNA [match to sequence model: GO_REF:0000050]
   occurs in: mitochondrial matrix [GO_REF:0000111]
   part of: mitochondrial translational elongation [GO_REF:0000050]
   is constitutively upstream of step 17 (mEFG1 translation elongation factor activity) [match to sequence model: GO_REF:0000050]
   provides input for step 23 (OXA1L membrane insertase activity) [match to sequence model: GO_REF:0000050]

23. membrane insertase activity, enabled by OXA1L [sequence similarity: GO_REF:0000024]
   occurs in: mitochondrial inner membrane [GO_REF:0000033]
   part of: protein insertion into mitochondrial inner membrane from matrix (part of cotranslational protein targeting to membrane) [GO_REF:0000024]